Candidate Homo sapiens genes, from OCR of the figure and alias matching: TH, JAK2, GNB1, STAT3, SET, AKT1, MDM2, PHF8, MTOR, TNK2, SETBP1, PDK1

Caption: Molecular pathways involved in aCML. Mutations in the ASXL1 and EZH2 genes are mainly point mutations that lead to impaired function of the polycomb repressive complex 2 (PRC2), which translate in decreased epigenetic repression of key genes involved in stem cell renewal, thus promoting myeloid proliferation and differentiation. Mutations of both NRAS and PTNP11 result in a constitutive activation of MAPK, promoting cancer cell survival and proliferation. SETBP1 encodes a protein named SET binding protein 1 (SEB) that regulates the SET inhibitory activity on tumor suppressors, including PP2A. In aCML, all the SETBP1 mutations result in an increased gene expression and, through SET, in a reduction of PP2A inhibitory activity on AKT and MAPK pathways, leading to increased cellular proliferation and survival. Fingolimod targets PP2A with an activating effect. ETNK1 encodes an ethanolamine kinase, which catalyzes the first step of the de novo phosphatidylethanolamine biosynthesis pathway, critical for regulating membrane architecture and the topology of transmembrane domains of membrane binding proteins. Due to the fact that the ethanolamine kinase 1 contributes to different processes in the cell, the mechanisms by which the mutant protein induces myeloproliferation have not yet been clarified. CSFR3 mutations may be membrane proximal mutations or truncation mutations or a combination of the two. All the activating missense mutations target the proximal domain leading to increased dimerization and activation of JAK-STAT pathway, sensitive to its kinase inhibitor ruxolitinib. Conversely, CSFR3 truncating mutations induce receptor signaling through SRC family kinase rendering the cells sensitive to the multikinase inhibitor dasatinib. Green dot: activating mutation; red lightning: inactivating mutations. ETH: Ethanolamine; PETH: phosphatidylethanolamine.
Paper: Atypical Chronic Myeloid Leukemia: Where Are We Now?. Elena Crisà, et al. Int J Mol Sci. 2020 Sep;21(18):6862. PMC7555965, Figure 4
Pathway figure: Molecular pathways involved in aCML
